MNXR130958: 3(or 17)beta-hydroxysteroid dehydrogenase

Reaction: NADH (MNXM10) + (S)-(+)-2,3,4-Trihydro-1-naphtone (MNXM164001) = (S)-(+)-1,2,3,4-Tetrahydro-1-naphthol (MNXM164000) + NAD(+) (MNXM8)
Not balanced or not checked.
Compounds:
- NADH (MNXM10; chebi:57945), C21H27N7O14P2, charge -2, SMILES NC(=O)C1=CN([C@@H]2O[C@H](COP(=O)([O-])OP(=O)([O-])OC[C@H]3O[C@@H](N4C=NC5=C4N=CN=C5N)[C@H](O)[C@@H]3O)[C@@H](O)[C@H]2O)C=CC1
- (S)-(+)-2,3,4-Trihydro-1-naphtone (MNXM164001; sabiorkM:27251)
- (S)-(+)-1,2,3,4-Tetrahydro-1-naphthol (MNXM164000; sabiorkM:27252)
- NAD(+) (MNXM8; chebi:57540), C21H26N7O14P2, charge -1, SMILES NC(=O)C1=CC=C[N+]([C@@H]2O[C@H](COP(=O)([O-])OP(=O)([O-])OC[C@H]3O[C@@H](N4C=NC5=C4N=CN=C5N)[C@H](O)[C@@H]3O)[C@@H](O)[C@H]2O)=C1
EC numbers: 1.1.1.51 (3(or 17)beta-hydroxysteroid dehydrogenase)

The same reaction in each source database:
- SABIO-RK 11965: NAD+ + (S)-(+)-1,2,3,4-Tetrahydro-1-naphthol = NADH + H+ + (S)-(+)-2,3,4-Trihydro-1-naphtone
